Curated chemical-gene interactions, Comparative Toxicogenomics Database
Organism: Polypheretima elongata

The compound binds to protein:
- MT2 (PMID 18834958)

Compound: cupric chloride (MeSH C029892)
